6-deoxyerythronolide-B synthase
Rhea reaction RHEA:23068

Enzyme classification: EC 2.3.1.94, 6-deoxyerythronolide-B synthase
Equation: 6 (S)-methylmalonyl-CoA + propanoyl-CoA + 6 NADPH + 12 H(+) = 6-deoxyerythronolide B + 6 CO2 + 6 NADP(+) + 7 CoA + H2O
Left side:
- 6 x (S)-methylmalonyl-CoA [(S)-methylmalonyl-CoA(5−)]: CHEBI:57327; formula C25H35N7O19P3S, charge -5; SMILES C[C@@H](C(=O)[O-])C(=O)SCCNC(=O)CCNC(=O)[C@H](O)C(C)(C)COP(=O)([O-])OP(=O)([O-])OC[C@H]1O[C@@H](n2cnc3c(N)ncnc32)[C@H](O)[C@@H]1OP(=O)([O-])[O-]
- 6 x NADPH [NADPH(4−)]: CHEBI:57783; formula C21H26N7O17P3, charge -4; SMILES NC(=O)C1=CN([C@@H]2O[C@H](COP(=O)([O-])OP(=O)([O-])OC[C@H]3O[C@@H](n4cnc5c(N)ncnc54)[C@H](OP(=O)([O-])[O-])[C@@H]3O)[C@@H](O)[C@H]2O)C=CC1
- propanoyl-CoA [propionyl-CoA(4−)]: CHEBI:57392; formula C24H36N7O17P3S, charge -4; SMILES CCC(=O)SCCNC(=O)CCNC(=O)[C@H](O)C(C)(C)COP(=O)([O-])OP(=O)([O-])OC[C@H]1O[C@@H](n2cnc3c(N)ncnc32)[C@H](O)[C@@H]1OP(=O)([O-])[O-]
- 12 x H(+) [hydron]: CHEBI:15378; formula H, charge 1; SMILES [H+]
Right side:
- 6-deoxyerythronolide B: CHEBI:16089; formula C21H38O6, charge 0; SMILES CC[C@H]1OC(=O)[C@H](C)[C@@H](O)[C@H](C)[C@@H](O)[C@@H](C)C[C@@H](C)C(=O)[C@H](C)[C@@H](O)[C@H]1C
- H2O [water]: CHEBI:15377; formula H2O, charge 0; SMILES O
- 6 x CO2 [carbon dioxide]: CHEBI:16526; formula CO2, charge 0; SMILES O=C=O
- 6 x NADP(+) [NADP(3−)]: CHEBI:58349; formula C21H25N7O17P3, charge -3; SMILES NC(=O)c1ccc[n+]([C@@H]2O[C@H](COP(=O)([O-])OP(=O)([O-])OC[C@H]3O[C@@H](n4cnc5c(N)ncnc54)[C@H](OP(=O)([O-])[O-])[C@@H]3O)[C@@H](O)[C@H]2O)c1
- 7 x CoA [coenzyme A(4−)]: CHEBI:57287; formula C21H32N7O16P3S, charge -4; SMILES CC(C)(COP(=O)([O-])OP(=O)([O-])OC[C@H]1O[C@@H](n2cnc3c(N)ncnc32)[C@H](O)[C@@H]1OP(=O)([O-])[O-])[C@@H](O)C(=O)NCCC(=O)NCCS
Reaction SMILES (left to right): C[C@@H](C(=O)[O-])C(=O)SCCNC(=O)CCNC(=O)[C@H](O)C(C)(C)COP(=O)([O-])OP(=O)([O-])OC[C@H]1O[C@@H](N2C=NC3=C2N=CN=C3N)[C@H](O)[C@@H]1OP(=O)([O-])[O-].C[C@@H](C(=O)[O-])C(=O)SCCNC(=O)CCNC(=O)[C@H](O)C(C)(C)COP(=O)([O-])OP(=O)([O-])OC[C@H]1O[C@@H](N2C=NC3=C2N=CN=C3N)[C@H](O)[C@@H]1OP(=O)([O-])[O-].C[C@@H](C(=O)[O-])C(=O)SCCNC(=O)CCNC(=O)[C@H](O)C(C)(C)COP(=O)([O-])OP(=O)([O-])OC[C@H]1O[C@@H](N2C=NC3=C2N=CN=C3N)[C@H](O)[C@@H]1OP(=O)([O-])[O-].C[C@@H](C(=O)[O-])C(=O)SCCNC(=O)CCNC(=O)[C@H](O)C(C)(C)COP(=O)([O-])OP(=O)([O-])OC[C@H]1O[C@@H](N2C=NC3=C2N=CN=C3N)[C@H](O)[C@@H]1OP(=O)([O-])[O-].C[C@@H](C(=O)[O-])C(=O)SCCNC(=O)CCNC(=O)[C@H](O)C(C)(C)COP(=O)([O-])OP(=O)([O-])OC[C@H]1O[C@@H](N2C=NC3=C2N=CN=C3N)[C@H](O)[C@@H]1OP(=O)([O-])[O-].C[C@@H](C(=O)[O-])C(=O)SCCNC(=O)CCNC(=O)[C@H](O)C(C)(C)COP(=O)([O-])OP(=O)([O-])OC[C@H]1O[C@@H](N2C=NC3=C2N=CN=C3N)[C@H](O)[C@@H]1OP(=O)([O-])[O-].CCC(=O)SCCNC(=O)CCNC(=O)[C@H](O)C(C)(C)COP(=O)([O-])OP(=O)([O-])OC[C@H]1O[C@@H](N2C=NC3=C2N=CN=C3N)[C@H](O)[C@@H]1OP(=O)([O-])[O-].NC(=O)C1=CN([C@@H]2O[C@H](COP(=O)([O-])OP(=O)([O-])OC[C@H]3O[C@@H](N4C=NC5=C4N=CN=C5N)[C@H](OP(=O)([O-])[O-])[C@@H]3O)[C@@H](O)[C@H]2O)C=CC1.NC(=O)C1=CN([C@@H]2O[C@H](COP(=O)([O-])OP(=O)([O-])OC[C@H]3O[C@@H](N4C=NC5=C4N=CN=C5N)[C@H](OP(=O)([O-])[O-])[C@@H]3O)[C@@H](O)[C@H]2O)C=CC1.NC(=O)C1=CN([C@@H]2O[C@H](COP(=O)([O-])OP(=O)([O-])OC[C@H]3O[C@@H](N4C=NC5=C4N=CN=C5N)[C@H](OP(=O)([O-])[O-])[C@@H]3O)[C@@H](O)[C@H]2O)C=CC1.NC(=O)C1=CN([C@@H]2O[C@H](COP(=O)([O-])OP(=O)([O-])OC[C@H]3O[C@@H](N4C=NC5=C4N=CN=C5N)[C@H](OP(=O)([O-])[O-])[C@@H]3O)[C@@H](O)[C@H]2O)C=CC1.NC(=O)C1=CN([C@@H]2O[C@H](COP(=O)([O-])OP(=O)([O-])OC[C@H]3O[C@@H](N4C=NC5=C4N=CN=C5N)[C@H](OP(=O)([O-])[O-])[C@@H]3O)[C@@H](O)[C@H]2O)C=CC1.NC(=O)C1=CN([C@@H]2O[C@H](COP(=O)([O-])OP(=O)([O-])OC[C@H]3O[C@@H](N4C=NC5=C4N=CN=C5N)[C@H](OP(=O)([O-])[O-])[C@@H]3O)[C@@H](O)[C@H]2O)C=CC1.[H+].[H+].[H+].[H+].[H+].[H+].[H+].[H+].[H+].[H+].[H+].[H+]>>CC[C@H]1OC(=O)[C@H](C)[C@@H](O)[C@H](C)[C@@H](O)[C@@H](C)C[C@@H](C)C(=O)[C@H](C)[C@@H](O)[C@H]1C.O=C=O.O=C=O.O=C=O.O=C=O.O=C=O.O=C=O.NC(=O)C1=CC=C[N+]([C@@H]2O[C@H](COP(=O)([O-])OP(=O)([O-])OC[C@H]3O[C@@H](N4C=NC5=C4N=CN=C5N)[C@H](OP(=O)([O-])[O-])[C@@H]3O)[C@@H](O)[C@H]2O)=C1.NC(=O)C1=CC=C[N+]([C@@H]2O[C@H](COP(=O)([O-])OP(=O)([O-])OC[C@H]3O[C@@H](N4C=NC5=C4N=CN=C5N)[C@H](OP(=O)([O-])[O-])[C@@H]3O)[C@@H](O)[C@H]2O)=C1.NC(=O)C1=CC=C[N+]([C@@H]2O[C@H](COP(=O)([O-])OP(=O)([O-])OC[C@H]3O[C@@H](N4C=NC5=C4N=CN=C5N)[C@H](OP(=O)([O-])[O-])[C@@H]3O)[C@@H](O)[C@H]2O)=C1.NC(=O)C1=CC=C[N+]([C@@H]2O[C@H](COP(=O)([O-])OP(=O)([O-])OC[C@H]3O[C@@H](N4C=NC5=C4N=CN=C5N)[C@H](OP(=O)([O-])[O-])[C@@H]3O)[C@@H](O)[C@H]2O)=C1.NC(=O)C1=CC=C[N+]([C@@H]2O[C@H](COP(=O)([O-])OP(=O)([O-])OC[C@H]3O[C@@H](N4C=NC5=C4N=CN=C5N)[C@H](OP(=O)([O-])[O-])[C@@H]3O)[C@@H](O)[C@H]2O)=C1.NC(=O)C1=CC=C[N+]([C@@H]2O[C@H](COP(=O)([O-])OP(=O)([O-])OC[C@H]3O[C@@H](N4C=NC5=C4N=CN=C5N)[C@H](OP(=O)([O-])[O-])[C@@H]3O)[C@@H](O)[C@H]2O)=C1.CC(C)(COP(=O)([O-])OP(=O)([O-])OC[C@H]1O[C@@H](N2C=NC3=C2N=CN=C3N)[C@H](O)[C@@H]1OP(=O)([O-])[O-])[C@@H](O)C(=O)NCCC(=O)NCCS.CC(C)(COP(=O)([O-])OP(=O)([O-])OC[C@H]1O[C@@H](N2C=NC3=C2N=CN=C3N)[C@H](O)[C@@H]1OP(=O)([O-])[O-])[C@@H](O)C(=O)NCCC(=O)NCCS.CC(C)(COP(=O)([O-])OP(=O)([O-])OC[C@H]1O[C@@H](N2C=NC3=C2N=CN=C3N)[C@H](O)[C@@H]1OP(=O)([O-])[O-])[C@@H](O)C(=O)NCCC(=O)NCCS.CC(C)(COP(=O)([O-])OP(=O)([O-])OC[C@H]1O[C@@H](N2C=NC3=C2N=CN=C3N)[C@H](O)[C@@H]1OP(=O)([O-])[O-])[C@@H](O)C(=O)NCCC(=O)NCCS.CC(C)(COP(=O)([O-])OP(=O)([O-])OC[C@H]1O[C@@H](N2C=NC3=C2N=CN=C3N)[C@H](O)[C@@H]1OP(=O)([O-])[O-])[C@@H](O)C(=O)NCCC(=O)NCCS.CC(C)(COP(=O)([O-])OP(=O)([O-])OC[C@H]1O[C@@H](N2C=NC3=C2N=CN=C3N)[C@H](O)[C@@H]1OP(=O)([O-])[O-])[C@@H](O)C(=O)NCCC(=O)NCCS.CC(C)(COP(=O)([O-])OP(=O)([O-])OC[C@H]1O[C@@H](N2C=NC3=C2N=CN=C3N)[C@H](O)[C@@H]1OP(=O)([O-])[O-])[C@@H](O)C(=O)NCCC(=O)NCCS.[H]O[H]
Status: approved, chemically balanced.
Gene Ontology function: GO:0047879 erythronolide synthase activity
Cross-references: MetaCyc ERYTHRONOLIDE-SYNTHASE-RXN; KEGG R00918

Enzymes curated in Swiss-Prot (3 proteins, 1 organisms):
- Saccharopolyspora erythraea (Streptomyces erythraeus): eryA, Erythronolide synthase EryA1 (Q03131; experimental; PMID:21095573); eryA, Erythronolide synthase EryA2 (Q03132; experimental; PMID:21095573); eryA, Erythronolide synthase EryA3 (Q03133; experimental; PMID:21095573)

Literature: PMID:11230695, PMID:11752428, PMID:12379102, PMID:17328673
